Type: synthetic organic

Targets:
- NPFF1 receptor [NPFFR1] (antagonist; pKi 6.6; human)
- NPFF2 receptor [NPFFR2] (antagonist; pKi 7.6; human; PMID 38522114)

Ligand: compound 16a [PMID: 38522114]